superpathway of (Kdo)2-lipid A biosynthesis

Source: MetaCyc pathway diagram

Processes:
1. UDP-N-acetyl-α-D-glucosamine + a (3R)-3-hydroxytetradecanoyl-[acp] => UDP-3-O-[(3R)-3-hydroxymyristoyl]-N-acetyl-α-D-glucosamine + acyl-carrier protein
   catalysed by: LpxA
2. UDP-3-O-[(3R)-3-hydroxymyristoyl]-N-acetyl-α-D-glucosamine + H2O => acetate + UDP-3-O-(3-hydroxymyristoyl)-α-D-glucosamine
   catalysed by: LpxC (inhibited by dipicolinate, N-ethylmaleimide, EDTA, Zn2+)
3. a (3R)-3-hydroxytetradecanoyl-[acp] + UDP-3-O-(3-hydroxymyristoyl)-α-D-glucosamine => UDP-2-N,3-O-bis[(3R)-3-hydroxytetradecanoyl]-α-D-glucosamine + H+ + acyl-carrier protein
   catalysed by: LpxD (inhibited by Ca2+, Mg2+, acyl-carrier protein)
4. H2O + UDP-2-N,3-O-bis[(3R)-3-hydroxytetradecanoyl]-α-D-glucosamine => lipid X + 2 H+ + UMP
   catalysed by: LpxI; LpxH [plasma membrane]; LpxG
5. lipid X + UDP-2-N,3-O-bis[(3R)-3-hydroxytetradecanoyl]-α-D-glucosamine => lipid A disaccharide + H+ + UDP
   catalysed by: LpxB
6. lipid A disaccharide + ATP => H+ + ADP + lipid IVA
   catalysed by: LpxK (needs or is activated by a cardiolipin, Mg2+)
7. D-ribulose 5-phosphate <=> aldehydo-D-arabinose 5-phosphate
   catalysed by: GutQ (inhibited by Zn2+); AT3G54690.1; KdsD (inhibited by Hg2+, Cd2+, Zn2+, p-chloromercuribenzoate, phosphate)
8. aldehydo-D-arabinose 5-phosphate => D-arabinofuranose 5-phosphate
9. phosphoenolpyruvate + H2O + D-arabinofuranose 5-phosphate => KDO-8P + phosphate
   catalysed by: KdsA (inhibited by D-ribose 5-phosphate, Zn2+, Hg2+, diethylpyrocarbonate, phosphate, Cu2+, KDO-8P, Cd2+); 3-deoxy-8-phosphooctulonate synthase
10. H2O + KDO-8P => phosphate + Kdo
   catalysed by: KdsC (needs or is activated by Co2+, Mg2+)
11. Kdo + CTP => CMP-Kdo + diphosphate
   catalysed by: CMP-3-deoxy-D-manno-2-octulosonate synthetase; KdsB (needs or is activated by Mg2+) (inhibited by CMP, 2β-deoxy Kdo)
12. CMP-Kdo + lipid IVA => α-Kdo-(2→6)-lipid IVA + H+ + CMP
   catalysed by: GseA; WaaA [plasma membrane] (inhibited by polymyxin B1 [plasma membrane], α-Kdo-(2->4)-α-Kdo-(2->6)-lipid IVA [plasma membrane], lipid IVB [plasma membrane], α-D-Kdo-(2→4)-α-D-Kdo-(2→6)-lipid A [plasma membrane], R. sphaeroides lipid A [plasma membrane], lipid A disaccharide [plasma membrane], synthetic E. coli lipid A [plasma membrane]); WaaA
13. α-Kdo-(2→6)-lipid IVA + CMP-Kdo => α-Kdo-(2->4)-α-Kdo-(2->6)-lipid IVA + CMP + H+
   catalysed by: GseA; WaaA; WaaA [plasma membrane] (inhibited by polymyxin B1 [plasma membrane], R. sphaeroides lipid A [plasma membrane], α-Kdo-(2->4)-α-Kdo-(2->6)-lipid IVA [plasma membrane], synthetic E. coli lipid A [plasma membrane], lipid A disaccharide [plasma membrane], tetraacyldisaccharide 4-phosphate [plasma membrane], α-D-Kdo-(2→4)-α-D-Kdo-(2→6)-lipid A [plasma membrane], lipid IVB [plasma membrane])
14. α-Kdo-(2->4)-α-Kdo-(2->6)-lipid IVA + a palmitoleoyl-[acp] => Kdo2-(palmitoleoyl)-lipid IVA + acyl-carrier protein
   catalysed by: LpxP [plasma membrane]
15. Kdo2-(palmitoleoyl)-lipid IVA + a myristoyl-[acp] => acyl-carrier protein + (Kdo)2-lipid A, cold adapted
   catalysed by: LpxM [plasma membrane]
16. α-Kdo-(2->4)-α-Kdo-(2->6)-lipid IVA + a dodecanoyl-[acp] => acyl-carrier protein + α-Kdo-(2->4)-α-Kdo-(2->6)-(lauroyl)-lipid IVA
   catalysed by: LpxL [plasma membrane] (inhibited by lauroyl-CoA [plasma membrane])
17. α-Kdo-(2->4)-α-Kdo-(2->6)-(lauroyl)-lipid IVA + a myristoyl-[acp] => acyl-carrier protein + α-D-Kdo-(2→4)-α-D-Kdo-(2→6)-lipid A
   catalysed by: LpxM [plasma membrane]

Identifier: KDO-NAGLIPASYN-PWY
